flavonol acylglucoside biosynthesis II - isorhamnetin derivatives

Source: MetaCyc pathway diagram

Identifier: PWY-7171

Processes:
1. UDP-α-D-glucose + isorhamnetin => isorhamnetin 3-O-glucoside + UDP
2. feruloyl-CoA + isorhamnetin 3-O-glucoside => isorhamnetin 3-O-(6"-O-feruloyl)-glucoside + coenzyme A
   catalysed by: flavonol 3-O-glucoside 6"-O-acyltransferase
3. 4-coumaroyl-CoA + isorhamnetin 3-O-(6"-O-feruloyl)-glucoside => coenzyme A + isorhamnetin 3-O-(3"-O-p-coumaroyl, 6"-O-feruloyl)-glucoside
   catalysed by: flavonol 3-O-glucoside 3"-O-coumaroyltransferase
4. 4-coumaroyl-CoA + isorhamnetin 3-O-glucoside => isorhamnetin 3-O-(6"-O-p-coumaroyl)-glucoside + coenzyme A
   catalysed by: flavonol 3-O-glucoside 6"-O-acyltransferase
5. 4-coumaroyl-CoA + isorhamnetin 3-O-(6"-O-p-coumaroyl)-glucoside => coenzyme A + isorhamnetin 3-O-(3",6"-O-di-p-coumaroyl)-glucoside
   catalysed by: flavonol 3-O-glucoside 3"-O-coumaroyltransferase
6. isorhamnetin 3-O-glucoside + 4-coumaroyl-CoA => isorhamnetin 3-O-(4"-O-p-coumaroyl)-glucoside + coenzyme A
   catalysed by: flavonol 3-O-glucoside 4"-O-coumaroyltransferase
7. isorhamnetin 3-O-glucoside + 4-coumaroyl-CoA => isorhamnetin 3-O-(3"-O-p-coumaroyl)-glucoside + coenzyme A
   catalysed by: flavonol 3-O-glucoside 3"-O-coumaroyltransferase
